Organism: Desulfotalea psychrophila (strain LSv54 / DSM 12343)

Member: Lipoprotein signal peptidase, gene lspA (DP2551), UniProt Q6AK46, EC 3.4.23.36
  Release of signal peptides from bacterial membrane prolipoproteins. Hydrolyzes -Xaa-Yaa-Zaa-|-(S,diacylglyceryl)Cys-, in which Xaa is hydrophobic (preferably Leu), and Yaa (Ala or Ser) and Zaa (Gly or Ala) have small, neutral side chains.
  Location: Cell inner membrane; Multi-pass membrane protein
  Evidence for the pathway: by sequence model

Pathway: lipoprotein biosynthesis (signal peptide cleavage) (protein modification) in Desulfotalea psychrophila (strain LSv54 / DSM 12343).
